Reaction: trichloroethene = trichloroacetaldehyde
Not balanced or not checked.

The same reaction in each source database:
- KEGG: Trichloroethene <=> Chloral
- ModelSEED: TCE = Chloral

Names: R09146
EC numbers: 1.14.-.-
Source identifiers: KEGG R09146, ModelSEED rxn16008
MetaNetX MNXR112583
